# ibrutinib
Type: synthetic organic, approved drug

Targets:
BLK proto-oncogene, Src family tyrosine kinase [BLK] (inhibitor, inhibition; pIC50 9.3; human; PMID 22394077)
BLK proto-oncogene, Src family tyrosine kinase [BLK] (inhibitor, inhibition; pIC50 10.0; human; PMID 26641137)
BMX non-receptor tyrosine kinase [BMX] (inhibitor, inhibition; pIC50 9.1; human; PMID 26641137)
BMX non-receptor tyrosine kinase [BMX] (inhibitor, inhibition; pIC50 9.1; human; PMID 22394077)
Bruton tyrosine kinase [BTK] (inhibitor, inhibition; pIC50 8.8; human; PMID 26641137)
Bruton tyrosine kinase [BTK] (inhibitor, inhibition; pIC50 9.3; human; PMID 17154430)
epidermal growth factor receptor [EGFR] (inhibitor, inhibition; pIC50 8.3; human; PMID 26641137)
erb-b2 receptor tyrosine kinase 2 [ERBB2] (inhibitor, inhibition; pIC50 8.2; human; PMID 26641137)
erb-b2 receptor tyrosine kinase 4 [ERBB4] (inhibitor, inhibition; pIC50 8.5; human; PMID 26641137)
FYN proto-oncogene, Src family tyrosine kinase [FYN] (inhibitor, inhibition; pIC50 7.5; human; PMID 26641137)
HCK proto-oncogene, Src family tyrosine kinase [HCK] (inhibitor, inhibition; pIC50 7.5; human; PMID 26641137)
IL2 inducible T cell kinase [ITK] (inhibitor, inhibition; pIC50 8.3; human; PMID 26641137)
Janus kinase 3 [JAK3] (inhibitor, inhibition; pIC50 7.5; human; PMID 26641137)
LCK proto-oncogene, Src family tyrosine kinase [LCK] (inhibitor, inhibition; pIC50 8.2; human; PMID 26641137)
LYN proto-oncogene, Src family tyrosine kinase [LYN] (inhibitor, inhibition; pIC50 7.7; human; PMID 26641137)
SRC proto-oncogene, non-receptor tyrosine kinase [SRC] (inhibitor, inhibition; pIC50 7.7; human; PMID 26641137)
tec protein tyrosine kinase [TEC] (inhibitor, inhibition; pIC50 8.1; human; PMID 26641137)
TXK tyrosine kinase [TXK] (inhibitor, inhibition; pIC50 8.7; human; PMID 26641137)
YES proto-oncogene 1, Src family tyrosine kinase [YES1] (inhibitor, inhibition; pIC50 8.4; human; PMID 26641137)